CGAS-STING pathway: The role of self-DNA sensing in inflammatory lung disease
The cGAS-STING pathway: The role of self-DNA sensing in inflammatory lung disease. Ruihua Ma, et al. FASEB J. ;34(10):13156-13170. PMC8121456, F1

The DNA sensors and their signaling pathways. The mammalian cell has evolved a number of sensors able to recognize anomalous DNA present in the cytosol and to trigger innate immune responses, including TLR9, AIM2, and cGAS. TLR9 localizes in the endosomal compartment and is involved in the recognition of hypomethylated CpG-rich DNA. Upon recognition of DNA, TLR9 recruits the common TLR adaptor MyD88 and activates IRF7 and NF-κB, leading to type I IFN and proinflammatory cytokine production. AIM2 and cGAS are located in the cytoplasm. AIM2 is composed of a C-terminal HIN-200 domain and an N-terminal pyrin domain. Cytosolic dsDNA binds to the HIN-200 domain of AIM2, leading to the activation of AIM2. The pyrin domain of activated AIM2 recruits and interacts with the pyrin domain of ASC, and the CARD of ASC binds to the CARD of pro-caspase-1, forming the AIM2 inflammasome. Active caspase-1 cleaves pro-IL-1β and pro-IL-18, resulting in the release of mature IL-1β and IL-18. Meanwhile, active caspase-1 induces pyroptosis via the proteolytic cleavages of the N-terminal fragment of gasdermin D. Cytosolic DNA binds to and activates cGAS, inducing the production of cGAMP. Then cGAMP binds to its ER adaptor STING, leading to the activation of TBK1, IRF3, and NF-κB, inducing the transcription of genes encoding type I IFNs and proinflammatory cytokines. AIM2, absent in melanoma 2; cGAMP, cyclic GMP-AMP; cGAS, cyclic GMP-AMP synthase; dsDNA, double-stranded DNA; ER, endoplasmic reticulum; IFN, interferon; STING, stimulator of interferon genes

Possible Homo sapiens genes, matched automatically to the figure's text: AIM2, IL1B, TBK1, IRF3, CGAS, TLR9, MYD88, IRF7
